Organism: Escherichia coli K-12 MG1655
Source: EcoCyc 27.1

Reaction steps:
1. an ubiquinone + H+ [in] + NADH [in] => an ubiquinol + NAD+ [in] (EC 1.6.5.9; location: inner membrane (sensu Gram-negative Bacteria))
   enzyme: NADH:ubiquinone oxidoreductase, encoded by ndh (b1109); cofactors: FAD, Cu+, Mg2+; Km NADH 34 µM; evidence: experimental, PMID 6784762, 7020757, 793616, 7009604, 6362717, 3122832, 2679883, 10664466, 7025892. Note: Enzyme activity in vitro was generally measured with ubiquinone-1 as the electron acceptor. The physiological electron acceptor is expected to be ubiquinone-8.  The apparent Km for ubiquinone-1 is <5 µM. The enzyme has no detectable activity with NADPH as substrate [PMID 6784762].
2. 2 ubiquinol + 8 H+ [in] + oxygen [in] => 2 ubiquinone + 8 H+ [out] + 2 H2O [in] (EC 7.1.1.3; location: inner membrane (sensu Gram-negative Bacteria))
   enzyme: ubiquinol oxidase (H+-transporting), encoded by cyoC (b0430) + cyoB (b0431) + cyoA (b0432) + cyoD (b0429); cofactors: heme b, heme o, Cu2+; activated by a phospholipid, a cardiolipin; inhibited by N,N-dimethylacetamide (noncompetitive), hydrogen sulfide, 2-n-heptyl-4-hydroxyquinoline-N-oxide, azide, aurachin C, Cd2+, Co2+, N,N-Dimethylformamide (noncompetitive), piericidin A, potassium cyanide, nitric oxide, hydroxylamine, carbon monoxide (competitive), Zn2+, formamide (noncompetitive); evidence: experimental, PMID 6365921, 2162836, 2544445, 6308657

Genes (5): ndh, cyoC, cyoB, cyoA, cyoD

The pathway described above is: NADH to cytochrome bo oxidase electron transfer II

Identifier: PWY0-1567
Pathway class: Aerobic Respiration; Electron Transfer
Evidence: experimental
References: PMID 9230919, 6387427, 30361388, 8491720, 9063459

Summary:
In the respiratory chain formed by NADH dehydrogenase II (NDH-II) and cytochrome bo oxidase the transfer of electrons from NADH to oxygen is coupled to the generation of a proton-motive force across the cytoplasmic membrane. NDH-II does not contribute to the generation of proton potential [PMID 3122832, 2679883]; cytochrome bo oxidase contributes to the PMF [PMID 7045115, 6308657, 6093862] (H+/e-=2) through its action as a proton pump (H+/e-=1) [PMID 2544445] and through a redox loop mechanism (H+/e-=1) ([PMID 1850294]

During glucose limited aerobic growth E. coli directs electron flux through both NADH dehydrogenase I (NDH-I) and NDH-II [PMID 8491720]. Electron transport from NADH to oxygen is not affected in a strain lacking NDH-I but is significantly reduced in a strain lacking NDH-II; similarly nitrate respiration with NADH was only slightly affected in a strain lacking NDH-I but significantly reduced in a strain lacking NDH-II. This suggests that NDH-II is used preferentially in aerobic and nitrate respiration [PMID 9063459]

Cytochrome bo oxidase is expressed when levels of oxygen are high [PMID 6365921] unlike the cytochrome bd oxidase which is expressed under oxygen-limiting conditions [PMID 2172211, 8576043].
